Regulon: Rv2887 regulon
Organism: Mycobacterium tuberculosis H37Rv
Source: Abasy Atlas
Regulator gene: HTH-type transcriptional regulator

Activated targets (1):
- Rv2887, HTH-type transcriptional regulator: weak evidence

Repressed targets (7):
- moxR3, methanol dehydrogenase transcriptional regulator MoxR: weak evidence
- purU, formyltetrahydrofolate deformylase: weak evidence
- moeW, molybdopterin biosynthesis protein MoeW: weak evidence
- Rv3127, hypothetical protein: weak evidence
- mce3R, transcriptional repressor Mce3R: weak evidence
- PE_PGRS35, PE-PGRS family protein PE_PGRS35: weak evidence
- Rv1565c, hypothetical protein: weak evidence

Targets with no stated sign (32):
- lppA, lipoprotein LppA: weak evidence
- Rv2886c, resolvase: weak evidence
- purE, N5-carboxyaminoimidazole ribonucleotide mutase: weak evidence
- Rv1990c, transcriptional regulator: weak evidence
- ppe49, PPE family protein PPE49: weak evidence
- Rv2159c, hypothetical protein: weak evidence
- rplO, 50S ribosomal protein L15: weak evidence
- prpR, transcriptional regulator: weak evidence
- Rv2347c, ESAT-6 like protein EsxP: weak evidence
- purK, N5-carboxyaminoimidazole ribonucleotide synthase: weak evidence
- Rv3126c, hypothetical protein: weak evidence
- desA1, acyl-ACP desaturase DesA: weak evidence
- sppA, protease IV SppA: weak evidence
- log, hypothetical protein: weak evidence
- vapB36, antitoxin VapB36: weak evidence
- espA, ESX-1 secretion-associated protein EspA: weak evidence
- Rv2326c, ABC transporter ATP-binding protein: weak evidence
- moaC1, cyclic pyranopterin monophosphate synthase accessory protein: weak evidence
- PE22, PE family protein PE22: weak evidence
- Rv1116, hypothetical protein: weak evidence
- ppe61, PPE family protein PPE61: weak evidence
- Rv3661, hypothetical protein: weak evidence
- ppe36, PPE family protein PPE36: weak evidence
- Rv1405c, methyltransferase: weak evidence
- lpqH, lipoprotein LpqH: weak evidence
- Rv3269, hypothetical protein: weak evidence
- ppe57, PPE family protein PPE57: weak evidence
- Rv2307B, glycine-rich protein: weak evidence
- Rv3660c, hypothetical protein: weak evidence
- Rv3033, hypothetical protein: weak evidence
- PE31, PE family protein PE31: weak evidence
- hbhA, heparin binding hemagglutinin HbhA: weak evidence
